Organism: Pseudomonas aeruginosa PAO1
Location: Cytoplasmic
General function: carbon utilization, cellular catabolic process

## Reactions
PAMDB001633 => PAMDB000568

## Gene Ontology
Process: carbon utilization; cellular catabolic process

Protein: malonate decarboxylase alpha subunit (mdcA, PA0208)